Hymexazol: biotransformation pathway (enviPath, EAWAG-SOIL)

In laboratory soil studies conducted at temperatures of 20 and 25°C, hymexazol is steadily degraded in a range of soil types under aerobic conditions. Aerobic degradation in soil did not lead to the formation of any major degradation products (i.e. 10% of applied radioactivity). Some minor degradation products were observed but these did not exceed a combined maximum total of 2.4% of applied radioactivity at any time and was likely comprised of multiple components. Degradation proceeded via the minor components and non-extracted residues to ultimate complete mineralisation to carbon dioxide. The level of non-extracted residue observed steadily increased initially, up to maximum levels of between 24 and 39% of applied radioactivity for each soil type between 18 and 90 days following treatment, but subsequently declined in all soil types. Further extractions indicated that substantial proportions of the non-extracted residue were deeply bound to the soil structure. The level of carbon dioxide evolved steadily increased throughout the study and comprised ca 40 to 65% after 50 days. No pH depencence of the degradation of hymexazol in soil was found. The DT50 values for the aerobic degradation of hymexazol were estimated to be between 13.7 and 31.5 days (four soils normalised at a temperature of 20°C). The rate of aerobic degradation was temperature dependant and at 10°C the DT50 value was increased to 101 days (the DT50 value for the corresponding soil at 20°C was 31.5 days), yielding an experimentally obtained Q10 factor of 3.2 corresponding to an activation energy of 80.0 kJ/mole.